XKR6 (Homo sapiens): relations recorded in Comparative Toxicogenomics Database
Pathway Commons computed the links between genes from records about chemicals. Many just mean that two genes share a chemical or a treatment in the cited papers.

XKR6 has its expression controlled by TGFB1 [PMID 30165855].
XKR6 is affected by 17beta-estradiol [PMID 30165855]; 4,4'-sulfonyldiphenol [PMID 31601247]; N(alpha)-methyl-L-tryptophan [PMID 31054353]; aflatoxin B1 [PMID 27153756, 30157460]; belinostat [PMID 27188386]; benzo[a]pyrene [PMID 30157460]; bisphenol A [PMID 31601247, 33391824]; cadmium atom [PMID 35301059, 37325564]; ethyl methanesulfonate [PMID 23649840]; folic acid [PMID 21867686, 25629700]; formaldehyde [PMID 23649840]; fulvestrant [PMID 31601247]; methyl methanesulfonate [PMID 23649840]; methylmercury chloride [PMID 28001369]; sodium arsenite [PMID 22714537, 37682722]; sunitinib [PMID 31533062]; valproic acid [PMID 25979313, 28001369].